MNXR189006: UTP exchange

Reaction: UTP [side 1] = UTP [side 2]
Mass and charge balanced. Transport between compartments.

The same reaction in each source database:
- BiGG EX_utp_e (UTP exchange): UTP C9H11N2O15P3 [model boundary] = UTP C9H11N2O15P3 [extracellular]
- BiGG UTPt_h (UTP transport from cytosol to the chloroplast): UTP C9H11N2O15P3 [chloroplast] = UTP C9H11N2O15P3 [cytosol]
- BiGG UTPtm_1 (Utp transport, mitochondria): UTP C9H11N2O15P3 [mitochondrion] = UTP C9H11N2O15P3 [cytosol]
- BiGG UTPtn (UTP diffusion in nucleus): UTP C9H11N2O15P3 [nucleus] = UTP C9H11N2O15P3 [cytosol]
- BiGG r0892 (Facilitated diffusion): UTP C9H11N2O15P3 [extracellular] = UTP C9H11N2O15P3 [cytosol]
- ModelSEED rxn29342 (TRANS-RXNAVI-26378.ce.brachyexp.UTP_UTP): UTP [outside] = UTP [inside]
- ModelSEED rxn33726 (TR_met1179_c_m): UTP [inside] = UTP [outside]
- ModelSEED rxn33729 (TR_met1179_c_r): UTP [inside] = UTP [outside]
- ModelSEED rxn33732 (TR_met1179_c_v): UTP [inside] = UTP [outside]
- VMH UTPtn: UTP [cytosol] => UTP [nucleus]
- VMH r0892: UTP [cytosol] => UTP [extracellular]
